Pathway figure: Bacterial Q de novo and salvage pathways
Paper: Deciphering the Diversity in Bacterial Transporters That Salvage Queuosine Precursors. Samia Quaiyum, et al. Epigenomes. 2024 Jun;8(2). PMC11130926, F1
Candidate Homo sapiens genes, from OCR of the figure and alias matching: QNG1, QTRT1, QTRT2

Caption: Bacterial Q de novo and salvage pathways. Q de novo synthesis pathway is depicted with enzymes that are shown in red. Indirect and direct q salvage pathways are depicted with enzymes that are shown in green and blue, respectively. Possible degradation and phosphorylation pathways are shown with dashed arrows. Among the four components of ECF transporters, only the substrate-specific transmembrane (S) component (QueT/QrtT) is labeled (bold border)
